EC 7.3.2.5: ABC-type molybdate transporter (BRENDA) (part 1 of 2)
Reaction: ATP + H2O + molybdate-[molybdate-binding protein][side 1] = ADP + phosphate + molybdate[side 2] + [molybdate-binding protein][side 1]
Class: Translocases > Catalysing the translocation of inorganic anions and their chelates > Linked to the hydrolysis of a nucleoside triphosphate
Synonyms: More, MOP, ModABC, molybdate transport system, ModA, ModB, high-affinity molybdate transporter, ModC, tungstate/molybdate-binding protein, ModBC, MOT1, molybdate transporter, mitochondrial molybdenum transporter, molybdenum tansporter 1, molybdate/tungstate ABC transporter, molybdate transporter ATPase, molybdenum transporter, HI1470/71, MolB2C2, MolA, ModA/WtpA, molybdate- or tungstate-binding protein, ModABC transporter, WtpABC, molybdate importer, PerO, oxyanion permease, MolB2C2-A, type II molybdate importer, MolBC-A, low affinity molybdate transporter, ModBCA, MolBCA, hiMolBCA, afModBCA, molybdate-transporting ATPase
MetaCyc pathways: molybdenum cofactor biosynthesis

Protein in Haemophilus influenzae: studied in [Grunden 1997, Self 2001, Rice 2013]; genes HI1472, HI1471, and HI1470 or molABC [Tirado-Lee 2011]; molC (Q57399) [Rice 2014]; modC (Q4QJQ0) (modC (Q4QJQ0): ATPase ModC) [Vigonsky 2013]
Natural substrates and products in Haemophilus influenzae: ATP + H2O + molybdate/out -> ADP + phosphate + molybdate/in [Tirado-Lee 2011, Rice 2013, Rice 2014, Vigonsky 2013]; the enzyme is an ABC importer with substrate specificity for molybdate and tungstate [Vigonsky 2013]
Substrates and products in Haemophilus influenzae: ATP + H2O + molybdate/out -> ADP + phosphate + molybdate/in [Grunden 1997, Self 2001]; the MolA binding protein binds molybdate and tungstate but not other oxyanions such as sulfate and phosphate, it is thus a class III molybdate binding protein [Tirado-Lee 2011]; component hiMolA binds its substrates with low affinity.Reconstitution of the detergent-free enzyme components BCA into liposomes and analysis of interaction between proteins BC and protein A, effects of nucleotides and substrates on the interaction, overview [Vigonsky 2013]
Metals and ions in Haemophilus influenzae: Mg2+ (required) [Vigonsky 2013]
Inhibitors (-) in Haemophilus influenzae: vanadate [Vigonsky 2013]
KM in Haemophilus influenzae: transporter component interaction kinetics and affinities, overview [Vigonsky 2013]
Function in Haemophilus influenzae: physiological function (periplasmic binding protein MolA delivers substrate to the ABC transporter MolB2C2) [Tirado-Lee 2011]; three-dimensional structure modeling [Vigonsky 2013]
Localisation in Haemophilus influenzae: cell membrane (ModB protein) [Self 2001]; periplasm (ModA protein) [Self 2001]; membrane [Rice 2013, Rice 2014]
Post-translational modification in Haemophilus influenzae: no modification [Self 2001]
Subunits in Haemophilus influenzae: ModA is the periplasmic molybdate-binding protein, ModB is the integral membrane protein, ModC is a ATP-binding protein [Self 2001]; structure of MolA falls into the cluster A of a class III periplasmic binding protein with two topologically similar globular domains, domain I and II correspond to residues 1-175 and 197-322, respectively, MolA topology and binding coordination, overview [Tirado-Lee 2011]; the 20 transmembrane alpha-helices of enzyme components hiMolBC present a type II fold [Vigonsky 2013]
pH optimum in Haemophilus influenzae: 7.5 (assay at) [Vigonsky 2013]
Crystal structure in Haemophilus influenzae: MolA bound to tungstate and molybdate, X-ray diffraction structure determination and analysis at 1.6 A resolution [Tirado-Lee 2011]
Cloning in Haemophilus influenzae: gene molA, recombinant expression [Tirado-Lee 2011]; expressed in Escherichia coli DY380 cells [Rice 2014]
Purification in Haemophilus influenzae: recombinant MolA by affinity chromatography [Tirado-Lee 2011]
Names used in Haemophilus influenzae: high-affinity molybdate transporter [Self 2001]; ModABC [Self 2001]; HI1470/71 [Tirado-Lee 2011]; MolA [Tirado-Lee 2011]; MolB2C2 [Tirado-Lee 2011]; MolB2C2-A (formally known as HI1470/71) [Rice 2013]; type II molybdate importer [Rice 2013]; low affinity molybdate transporter [Rice 2014]; MolBC-A [Rice 2014]; hiMolBCA [Vigonsky 2013]; MolBCA [Vigonsky 2013]; molybdate/tungstate ABC transporter [Vigonsky 2013]

Protein in Rhodobacter capsulatus: studied in [Grunden 1997, Wang 1993, Self 2001]; gene modC [Wiethaus 2009]; modABC operon [Aguilar-Barajas 2011]; genes modABC and perO [Gisin 2010]
Natural substrates and products in Rhodobacter capsulatus: ATP + H2O + molybdate/out -> ADP + phosphate + molybdate/in [Aguilar-Barajas 2011, Gisin 2010]; PerO transports molybdate, sulfate, tungstate, and vanadate in Rhodobacter capsulatus functioning as a general oxyanion transporter [Aguilar-Barajas 2011]
Substrates and products in Rhodobacter capsulatus: ATP + H2O + molybdate/out -> ADP + phosphate + molybdate/in [Grunden 1997, Wang 1993, Self 2001]; PerO mediates uptake of molybdate, sulfate, tungstate, and vanadate [Gisin 2010]
Function in Rhodobacter capsulatus: ModC is negatively regulated by the ranscription factors MopA and MopB, overview [Wiethaus 2009]; evolution (ModABC belongs to the family of molybdate uptake transporters MolT, PerO belongs to the ArsB/NhaD ion transporter family) [Aguilar-Barajas 2011]; evolution (ModABC belongs to the family of ATP-binding cassette (ABC) transporters, while PerO is a member of the ArsB/NhaD family) [Gisin 2010]; malfunction (during growth under Mo-replete conditions, the wild-type strain accumulates considerably more Mo than the enzyme mutant) [Gisin 2010]; physiological function (ModABC imports molybdate in nanomolar range into the cell, another oxyanion permease, PerO, which is a general oxyanion importer, also imports molybdate in the micromolar range, overview. PerO is involved in molybdenum accumulation, but PerO is dispensable under standard growth conditions) [Gisin 2010]
Expression in Rhodobacter capsulatus: down-regulated (ModC is negatively regulated by the transcription factors MopA and MopB, overview. MopB negatively modulates expression of the mop promoter, and formation of MopA-MopB heteromers, independent of Mo availability, might represent a fine-tuning mechanism controlling mop gene expression. Oligomerization and Mo-binding properties of MopA and MopB, overview) [Wiethaus 2009]; up-regulated (expression of perO is independent of molybdate and sulfate availabilities) [Gisin 2010]
Localisation in Rhodobacter capsulatus: membrane [Grunden 1997]; periplasm [Grunden 1997]; membrane (ModB is a integral membrane, channel-forming protein) [Wang 1993]; periplasm (ModA is a periplasmic binding protein) [Wang 1993]; cell membrane (ModB protein) [Self 2001]; periplasm (ModA protein) [Self 2001]
Post-translational modification in Rhodobacter capsulatus: no modification [Self 2001]
Variants in Rhodobacter capsulatus: generation of molybdate transporter mutants by random transposon Tn5 mutagenesis, phenotypes, overview. The mutants grow much better than the wild-type in the presence of 10 mM molybdate, at low Mo concentrations, mutant strains grow as well as the wild-type [Gisin 2010]
Subunits in Rhodobacter capsulatus: ModA is the periplasmic molybdate-binding protein, ModB is the integral membrane protein, ModC is a ATP-binding protein [Wang 1993, Self 2001]; bacterial ModA proteins possess tetrahedral coordination [Aguilar-Barajas 2011]
Cloning in Rhodobacter capsulatus: expression of His-tagged ModC in Escherichia coli strain BL21(DE3) [Wiethaus 2009]
Names used in Rhodobacter capsulatus: high-affinity molybdate transporter [Self 2001]; ModABC [Self 2001, Aguilar-Barajas 2011, Gisin 2010]; ModC [Wiethaus 2009]; molybdate transporter ATPase [Wiethaus 2009]; molybdate importer [Gisin 2010]; oxyanion permease [Gisin 2010]; PerO [Gisin 2010]

Protein in Escherichia coli: studied in [Grunden 1997, Self 2001]; ModABC transporter is encoded by the modABC operon, gene modA encodes the molybdate-binding protein ModA, ModC is encoded by the modC gene and is the ATPase subunit [Aguilar-Barajas 2011]
Natural substrates and products in Escherichia coli: ATP + H2O + molybdate/out -> ADP + phosphate + molybdate/in (enzyme is involved in molybdate transport) [Grunden 1997]; ATP + H2O + molybdate/out -> ADP + phosphate + molybdate/in (import of molybdate) [Self 2001]; ATP + H2O + molybdate/out -> ADP + phosphate + molybdate/in [Aguilar-Barajas 2011]; ModABC can also transport tungstate and sulfate, while the sulfate/thiosulfate permease, CysPTWA belonging to the sulfate/tungstate uptake transporter SulT family, of Escherichia coli can transport sulfate, chromate, molybdate, and selenate, overview. Molybdate can also be taken up by a non-specific low-efficiency anion transport system that requires high molybdate concentrations, and which also transports sulfate, selenate, and selenite [Aguilar-Barajas 2011]
Substrates and products in Escherichia coli: ATP + H2O + molybdate/out -> ADP + phosphate + molybdate/in [Grunden 1997]; ATP + H2O + molybdate/out -> ADP + phosphate + molybdate/in (sulfate and phosphate are not effective ligands for ModA) [Self 2001]; ModABC can also transport tungstate and sulfate. ModA specifically binds molybdate or tungstate with a Kd of ca. 20 nM. ModE functions as a homodimer and binds two molecules of molybdate with high affinity, Kd = 800 nM [Aguilar-Barajas 2011]
KM in Escherichia coli: 0.000045 mM for MoO42- [Grunden 1997]; 0.000025-0.000050 mM, molybdate, pH 7.0 [Self 2001]
Function in Escherichia coli: evolution (ModABC belongs to the family of molybdate uptake transporters MolT) [Aguilar-Barajas 2011]; physiological function (ModA is responsible for metal binding, ModB functions as a homodimer to form the channel for molybdate transport, ModC is the ATPase subunit of the ModABC complex that energizes molybdate transport. Regulation of the modABC operon by the molybdate-responsive ModE protein, overview. The active form of ModE, which binds to the modA operator, is the ModE-molybdate complex, interaction between the modA operator and ModE-Mo) [Aguilar-Barajas 2011]
Localisation in Escherichia coli: membrane (ModB protein) [Grunden 1997]; periplasm (ModA protein) [Grunden 1997, Self 2001]; cell membrane (ModB protein) [Self 2001]; membrane (ModB and ModC, ModB possesses six transmembrane domains) [Aguilar-Barajas 2011]; periplasm (ModA) [Aguilar-Barajas 2011]
Post-translational modification in Escherichia coli: no modification [Self 2001]
Subunits in Escherichia coli: the ModB protein has a molecular weight of 24000 Da, the ModC protein has a calculated molecular weight of 39045 Da [Grunden 1997]; homodimer (ModB is the integral membrane protein) [Self 2001]; ModA is the periplasmic molybdate-binding protein, ModC is a ATP-binding protein [Self 2001]; bacterial ModA proteins possess tetrahedral coordination [Aguilar-Barajas 2011]
pI in Escherichia coli: 5.6 (with molybdate) [Self 2001]; 7 (without molybdate) [Self 2001]
Crystal structure in Escherichia coli: ModA with molybdate [Self 2001]; ModA crystal structure, conformation of ModA is ellipsoidal and binding of molybdate is through seven hydrogen bonds [Aguilar-Barajas 2011]
Names used in Escherichia coli: high-affinity molybdate transporter [Self 2001]; ModABC [Self 2001, Aguilar-Barajas 2011]

Protein in Archaeoglobus fulgidus: studied in [Aguilar-Barajas 2011]; wtpC (O30144) (wtpC (O30144): ModC) [Vigonsky 2013]
Natural substrates and products in Archaeoglobus fulgidus: ATP + H2O + molybdate/out -> ADP + phosphate + molybdate/in [Aguilar-Barajas 2011, Vigonsky 2013]; ModABC can also transport tungstate and sulfate. ModA specifically binds molybdate or tungstate [Aguilar-Barajas 2011]; the enzyme is an ABC importer with substrate specificity for molybdate and tungstate [Vigonsky 2013]
Substrates and products in Archaeoglobus fulgidus: ATP + H2O + molybdate/out -> ADP + phosphate + molybdate/in (two ATP per imported molybdate) [Aguilar-Barajas 2011]; component afMolA binds its substrates with high affinity, the affinity toward tungstate is higher. Binding of molybdate by afModA is endothermic, while that of tungstate is exothermic. Reconstitution of the detergent-free enzyme components BCA into liposomes and analysis of interaction between proteins BC and protein A, effects of nucleotides and substrates on the interaction, modeling of the mechanism, overview [Vigonsky 2013]
Metals and ions in Archaeoglobus fulgidus: Mg2+ (required) [Vigonsky 2013]
Inhibitors (-) in Archaeoglobus fulgidus: vanadate [Vigonsky 2013]
KM in Archaeoglobus fulgidus: transporter component interaction kinetics and affinities, overview [Vigonsky 2013]
Function in Archaeoglobus fulgidus: evolution (ModABC belongs to the family of molybdate uptake transporters MolT) [Aguilar-Barajas 2011]; physiological function (ModA is responsible for metal binding and ATPase hydrolysis, ModB functions as a homodimer to form the channel for molybdate transport) [Aguilar-Barajas 2011]; three-dimensional structure modeling [Vigonsky 2013]; physiological function (afModBCA is a high-affinity transport system for molybdate and tungstate anions) [Vigonsky 2013]
Localisation in Archaeoglobus fulgidus: membrane (ModB possesses six transmembrane domains) [Aguilar-Barajas 2011]
Subunits in Archaeoglobus fulgidus: archaeal ModA proteins possess octahedral coordination, structure of the ModAB2C2 complex, overview. A single ModA protein with the molybdate oxyanion bound to the external side of a ModB2C2 complex. Molybdate or tungstate oxyanions are bound in a cleft between two lobes in ModA. Both lobes interact with ModB and there are several charged residues localized on the interface [Aguilar-Barajas 2011]; the enzyme components afModBC have 12 transmembrane alpha-helices that adopt the characteristic fold of type I ABC importers [Vigonsky 2013]
pH optimum in Archaeoglobus fulgidus: 7.5 (assay at) [Vigonsky 2013]
Crystal structure in Archaeoglobus fulgidus: ModA/WtpA molybdate- or tungstate-binding protein crystal structure, conformation of ModA is ellipsoidal and binding of molybdate is through seven hydrogen bonds [Aguilar-Barajas 2011]
Names used in Archaeoglobus fulgidus: ModA/WtpA [Aguilar-Barajas 2011]; ModABC [Aguilar-Barajas 2011]; ModABC transporter [Aguilar-Barajas 2011]; molybdate- or tungstate-binding protein [Aguilar-Barajas 2011]; afModBCA [Vigonsky 2013]; ModBCA [Vigonsky 2013]; molybdate/tungstate ABC transporter [Vigonsky 2013]

Protein in Arabidopsis thaliana: gene At2g25680 or mot1 [Tomatsu 2007]; cv. Col-0 [Baxter 2008]
Natural substrates and products in Arabidopsis thaliana: ATP + H2O + molybdate/out -> ADP + phosphate + molybdate/in [Tomatsu 2007, Baxter 2008]; MOT1 is required for efficient uptake and translocation of molybdate and for normal growth under conditions of limited molybdate supply [Tomatsu 2007]
Cofactors in Arabidopsis thaliana: ATP [Baxter 2008]
Activators (+) in Arabidopsis thaliana: MOT1 expression in roots is slightly but significantly reduced under Mo limitation [Tomatsu 2007]
Inhibitors (-) in Arabidopsis thaliana: MOT1 expression in shoots is decreased to 50% of that in plants supplied with sufficient Mo [Tomatsu 2007]
KM in Arabidopsis thaliana: 0.00002 mM for molybdate [Tomatsu 2007]
Localisation in Arabidopsis thaliana: plasma membrane [Tomatsu 2007]; vesicle [Tomatsu 2007]; mitochondrial membrane (MOT1 contains an N-terminal mitochondrial targeting sequence) [Baxter 2008]
Source tissue in Arabidopsis thaliana: root [Tomatsu 2007]; shoot [Tomatsu 2007]; hypocotyl [Baxter 2008]; leaf [Baxter 2008]; root (high expression level, expression in the protodermal cells behind the root tip, and in epidermis and cortex at the elongation zone) [Baxter 2008]
Variants in Arabidopsis thaliana: construction of T-DNA insertion mutants of Arabidopsis thaliana MOT1, Mo concentrations in shoots of the mot1-1 and mot1-2 mutant plants are reduced to 10% and 20%, respectively, of that in the wild-type, and, in roots, the Mo concentrations are reduced to 20% and 25% of that in the wild-type, phenotype, overview. Molybdate uptake by MOT1 in transformed yeast is not affected by coexistent sulfate, and MOT1 does not complement a sulfate transporter-deficient yeast mutant strain [Tomatsu 2007]; a naturally occuring deletion mutation in the MOT1 promoter, leading to the mutants Ler-0 and Van-0, is strongly associated with low shoot molybdenum, occurring in seven of the accessions with the lowest shoot content of molybdenum. Consistent with the low molybdenum phenotype, MOT1 expression in low molybednum accessions is reduced, phenotype, overview [Baxter 2008]
Cloning in Arabidopsis thaliana: gene mot1, quantitative expression analysis by RT-PCR, expression of GFP-tagged MOT1 in Nicotiana tabacum BY-2 cells under control of the cauliflower mosaic virus 35S RNA promoter near or at the plasma membrane of BY2 cells [Tomatsu 2007]; genotyping, expression in protoplast mitochondrial membranes as GFP-tagged protein, quantitative expression analysis by realtime PCR, expression of MOT1 specifically enhances molybdenum accumulation in Saccharomyces cerevisiae by 5fold [Baxter 2008]
Names used in Arabidopsis thaliana: molybdate transporter [Tomatsu 2007]; MOT1 [Tomatsu 2007, Baxter 2008]; mitochondrial molybdenum transporter [Baxter 2008]; molybdenum tansporter 1 [Baxter 2008]; the enzyme belongs to the sulfate transporter superfamily of enzyme [Baxter 2008]

Protein in Methanosarcina acetivorans: studied in [Chan 2010]; possesses ModA and WtpA transporters [Aguilar-Barajas 2011]
Natural substrates and products in Methanosarcina acetivorans: ATP + H2O + molybdate/out -> ADP + phosphate + molybdate/in [Chan 2010, Aguilar-Barajas 2011]; ModABC can also transport tungstate and sulfate. ModA specifically binds molybdate or tungstate, WtpABC transports tungstate and molybdate in Pyrococcus furiosus [Aguilar-Barajas 2011]
Substrates and products in Methanosarcina acetivorans: ATP + H2O + molybdate/out -> ADP + phosphate + molybdate/in (molybdate-bound MaModA employs octahedral coordination of its substrate) [Chan 2010]
Function in Methanosarcina acetivorans: physiological function (ModABC consists of the ModA periplasmic solute-binding protein, the integral membrane-transport protein ModB and the ATP-binding and hydrolysis cassette protein ModC) [Chan 2010]; evolution (WtpABC belongs to the sulfate/tungstate uptake transporter SulT family, overview. ModABC belongs to the family of molybdate uptake transporters MolT) [Aguilar-Barajas 2011]; physiological function (ModA is responsible for metal binding and ATPase hydrolysis, ModB functions as a homodimer to form the channel for molybdate transport. ATPase ModC from Methanosarcina acetivorans possesses a regulatory domain) [Aguilar-Barajas 2011]
Localisation in Methanosarcina acetivorans: membrane (ModB possesses six transmembrane domains) [Aguilar-Barajas 2011]
Subunits in Methanosarcina acetivorans: ModABC consists of the ModA periplasmic solute-binding protein, the integral membrane-transport protein ModB and the ATP-binding and hydrolysis cassette protein ModC. Bilobal domain structure of ModA with two mixed alpha/beta domains linked by a hinge region and with a deep cleft between the two domains. Upon binding ligand one domain is rotated towards the other by a hinge-bending motion analogously to the Venus flytrap model of bacterial-type periplasmic binding proteins [Chan 2010]; archaeal ModA proteins possess octahedral coordination, structure of the ModABC complex, overview [Aguilar-Barajas 2011]
Crystal structure in Methanosarcina acetivorans: ModA in the apoprotein conformation and in the molybdate-bound conformation, by sitting-drop and hanging-drop vapor-diffusion methods, mixing of 0.001 ml of protein solution containing 16-23 mg/ml protein with 0.001 ml reservoir solution, containing 1.4 M ammonium citrate pH 6.4 or 1.4 M ammonium citrate pH 6.0, 4 mM sodium sulfate for the apo-protein and 2.1 M ammonium sulfate and either 1% v/v or 3% v/v 2-propanol, and 4% v/v 2.4 M ammonium sulfate for the molybdate-bound protein, equilibration against 100 ml reservoir solution at room temperature for apo-odA and at 293 K for molybdate-bound ModA, 1 week, method optimization, X-ray diffraction structure determination and analysis of apo- and molybdate-bound-ModA at 1.95 A and 1.69 A resolution and at 2.25 A and 2.45 A resolutionm, respectively, molecular replacemen fails, usage of heavy metal labeling instead [Chan 2010]; ModA/WtpA molybdate- or tungstate-binding protein crystal structure, conformation of ModA is ellipsoidal and binding of molybdate is through seven hydrogen bonds [Aguilar-Barajas 2011]
Cloning in Methanosarcina acetivorans: expression of His-tagged ModA in Escherichia coli strain BL21-Gold (DE3) [Chan 2010]
Purification in Methanosarcina acetivorans: recombinant His-tagged ModA from Escherichia coli strain BL21-Gold (DE3) by nickel affinity chromatography and gel filtration [Chan 2010]
Names used in Methanosarcina acetivorans: ModABC [Chan 2010, Aguilar-Barajas 2011]; ModA/WtpA [Aguilar-Barajas 2011]; ModABC transporter [Aguilar-Barajas 2011]; molybdate- or tungstate-binding protein [Aguilar-Barajas 2011]

Protein in Pyrococcus horikoshii: studied in [Self 2001, Aguilar-Barajas 2011]
Natural substrates and products in Pyrococcus horikoshii: ATP + H2O + molybdate/out -> ADP + phosphate + molybdate/in [Aguilar-Barajas 2011]; WtpABC transports tungstate and molybdate in Pyrococcus furiosus, overview [Aguilar-Barajas 2011]
Substrates and products in Pyrococcus horikoshii: ATP + H2O + molybdate/out -> ADP + phosphate + molybdate/in [Self 2001]; WtpABC transports tungstate and molybdate in Pyrococcus furiosus [Aguilar-Barajas 2011]
Function in Pyrococcus horikoshii: evolution (WtpABC belongs to the sulfate/tungstate uptake transporter SulT family, overview. ModABC belongs to the family of molybdate uptake transporters MolT) [Aguilar-Barajas 2011]; physiological function (ModA is responsible for metal binding and ATPase hydrolysis, ModB functions as a homodimer to form the channel for molybdate transport) [Aguilar-Barajas 2011]
Localisation in Pyrococcus horikoshii: cell membrane (ModB protein) [Self 2001]; periplasm (ModA protein) [Self 2001]
Post-translational modification in Pyrococcus horikoshii: no modification [Self 2001]
Subunits in Pyrococcus horikoshii: ModA is the periplasmic molybdate-binding protein, ModB is the integral membrane protein, ModC is a ATP-binding protein [Self 2001]; archaeal ModA proteins possess octahedral coordination [Aguilar-Barajas 2011]
Crystal structure in Pyrococcus horikoshii: ModA/WtpA molybdate- or tungstate-binding protein crystal structure, conformation of ModA is ellipsoidal and binding of molybdate is through seven hydrogen bonds [Aguilar-Barajas 2011]
Names used in Pyrococcus horikoshii: high-affinity molybdate transporter [Self 2001]; ModABC [Self 2001]; ModA/WtpA [Aguilar-Barajas 2011]; molybdate- or tungstate-binding protein [Aguilar-Barajas 2011]; WtpABC [Aguilar-Barajas 2011]

Protein in Azotobacter vinelandii: studied in [Grunden 1997, Self 2001]; modABC operon [Aguilar-Barajas 2011]
Natural substrates and products in Azotobacter vinelandii: ATP + H2O + molybdate/out -> ADP + phosphate + molybdate/in [Aguilar-Barajas 2011]; ModABC can also transport tungstate [Aguilar-Barajas 2011]
Substrates and products in Azotobacter vinelandii: ATP + H2O + molybdate/out -> ADP + phosphate + molybdate/in [Grunden 1997]; ModA specifically binds molybdate and tungstate [Aguilar-Barajas 2011]
Function in Azotobacter vinelandii: evolution (ModABC belongs to the family of molybdate uptake transporters MolT) [Aguilar-Barajas 2011]; physiological function (ModA is responsible for metal binding and ATPase hydrolysis, ModB functions as a homodimer to form the channel for molybdate transport) [Aguilar-Barajas 2011]
Localisation in Azotobacter vinelandii: membrane (ModB and ModC, ModB possesses six transmembrane domains) [Aguilar-Barajas 2011]; periplasm (ModA) [Aguilar-Barajas 2011]
Post-translational modification in Azotobacter vinelandii: no modification [Self 2001]
Subunits in Azotobacter vinelandii: ModA is the periplasmic molybdate-binding protein, ModB is the integral membrane protein, ModC is a ATP-binding protein [Self 2001]; bacterial ModA proteins possess tetrahedral coordination [Aguilar-Barajas 2011]
Crystal structure in Azotobacter vinelandii: ModA with molybdate [Self 2001]; ModA crystal structure, conformation of ModA is ellipsoidal and binding of molybdate is through seven hydrogen bonds [Aguilar-Barajas 2011]
Names used in Azotobacter vinelandii: high-affinity molybdate transporter [Self 2001]; ModABC [Self 2001, Aguilar-Barajas 2011]

Protein in Bradyrhizobium japonicum: studied in [Grunden 1997]; strain USDA110 [Delgado 2006]
Substrates and products in Bradyrhizobium japonicum: ATP + H2O + molybdate/out -> ADP + phosphate + molybdate/in [Grunden 1997]; ATP + H2O + molybdate/out -> ? [Delgado 2006]
KM in Bradyrhizobium japonicum: 0.00005-0.0001 mM for MoO42- [Grunden 1997]
Variants in Bradyrhizobium japonicum: ModA and ModB mutant strains, unable to grow aerobically with nitrate as nitrogen source or as respiratory substrate, respectively, and lack nitrate reductase activity, addition of molybdate fully restores wild-type phenotype, amount of molybdate required for suppression of the mutant phenotype is dependent on sulphate concentration [Delgado 2006]
Subunits in Bradyrhizobium japonicum: monomer [Delgado 2006]
Molecular weight in Bradyrhizobium japonicum: 23300 Da (ModA) [Delgado 2006]; 24300 Da (ModC) [Delgado 2006]; 24500 Da (ModB) [Delgado 2006]
Application in Bradyrhizobium japonicum: transcription of modABC genes is repressed by molybdate [Delgado 2006]
Names used in Bradyrhizobium japonicum: ModA [Delgado 2006]; ModB [Delgado 2006]; ModC [Delgado 2006]

Protein in Peptoclostridium acidaminophilum: strain DSM3953 [Makdessi 2004]
Substrates and products in Peptoclostridium acidaminophilum: ATP + H2O + chromate/out -> ? [Makdessi 2004]; ATP + H2O + molybdate/out -> ? [Makdessi 2004]; ATP + H2O + tungstate/out -> ? [Makdessi 2004]; sulfate and phosphate have no effect on Mop mobility [Makdessi 2004]
Variants in Peptoclostridium acidaminophilum: substituting either Lys, Leu or Glu for Arg-6 using site-directed mutagenesis, positive charge of ARg-6, located in the conserved SARN region of Mop, is not directly involved in oxyanion binding [Makdessi 2004]
Subunits in Peptoclostridium acidaminophilum: homohexamer (6 * 8100, SDS-PAGE, recombinant enzyme) [Makdessi 2004]
Molecular weight in Peptoclostridium acidaminophilum: 8100 Da (6 * 8100, SDS-PAGE, recombinant enzyme) [Makdessi 2004]; 48000 Da (gel filtration, native enzyme) [Makdessi 2004]
Cloning in Peptoclostridium acidaminophilum: overexpressed in Escherichia coli XL 1-Blue as a C-terminal Strep-tag fusion protein [Makdessi 2004]
Purification in Peptoclostridium acidaminophilum: by affinity chromatography [Makdessi 2004]
Names used in Peptoclostridium acidaminophilum: MOP [Makdessi 2004]; tungstate/molybdate-binding protein [Makdessi 2004]

Protein in Staphylococcus carnosus: studied in [Neubauer 1999, Self 2001]
Natural substrates and products in Staphylococcus carnosus: ATP + H2O + molybdate/out -> ADP + phosphate + molybdate/in (enzyme is involved in molybdate transport) [Neubauer 1999]
Substrates and products in Staphylococcus carnosus: ATP + H2O + molybdate/out -> ADP + phosphate + molybdate/in [Neubauer 1999, Self 2001]
Localisation in Staphylococcus carnosus: membrane (ModB is a integral membrane, channel-forming protein) [Neubauer 1999]; cell membrane (ModB protein) [Self 2001]; periplasm (ModA protein) [Self 2001]
Post-translational modification in Staphylococcus carnosus: lipoprotein (binding protein ModA of the molybdate transport system is a lipoprotein) [Neubauer 1999]; no modification [Self 2001]
Subunits in Staphylococcus carnosus: binding protein ModA of the molybdate transport system is a lipoprotein, ModB is a integral membrane, channel-forming protein, ModC is the ATP-binding energizer [Neubauer 1999]; ModA is the periplasmic molybdate-binding protein, ModB is the integral membrane protein, ModC is a ATP-binding protein [Self 2001]
Names used in Staphylococcus carnosus: high-affinity molybdate transporter [Self 2001]; ModABC [Self 2001]

References:
[Grunden 1997] Grunden, A.M.; Shanmugam, K.T. Molybdate transport and regulation in bacteria (1997), Arch. Microbiol., 168, 345-354.
[Neubauer 1999] Neubauer, H.; Pantel, I.; Lindgren, P.E.; Götz, F. Characterization of the molybdate transport system ModABC of Staphylococcus carnosus (1999), Arch. Microbiol., 172, 109-115.
[Wang 1993] Wang, G.; Angermueller, S.; Klipp, W. Characterization of Rhodobacter capsulatus genes encoding a molybdenum transport system and putative molybdenum-pterin-binding proteins (1993), J. Bacteriol., 175, 3031-3042.
[Self 2001] Self, W.T.; Grunden, A.M.; Hasona, A.; Shanmugam, K.T. Molybdate transport (2001), Res. Microbiol., 152, 311-321.
[Makdessi 2004] Makdessi, K.; Fritsche, K.; Pich, A.; Andreesen, J.R. Identification and characterization of the cytoplasmic tungstate/molybdate-binding protein (Mop) from Eubacterium acidaminophilum (2004), Arch. Microbiol., 181, 45-51.
[Delgado 2006] Delgado, M.J.; Tresierra-Ayala, A.; Talbi, C.; Bedmar, E.J. Functional characterization of the Bradyrhizobium japonicum modA and modB genes involved in molybdenum transport (2006), Microbiology, 152, 199-207.
[Tomatsu 2007] Tomatsu, H.; Takano, J.; Takahashi, H.; Watanabe-Takahashi, A.; Shibagaki, N.; Fujiwara, T. An Arabidopsis thaliana high-affinity molybdate transporter required for efficient uptake of molybdate from soil (2007), Proc. Natl. Acad. Sci. USA, 104, 18807-18812.
[Baxter 2008] Baxter, I.; Muthukumar, B.; Park, H.C.; Buchner, P.; Lahner, B.; Danku, J.; Zhao, K.; Lee, J.; Hawkesford, M.J.; Guerinot, M.L.; Salt, D.E. Variation in molybdenum content across broadly distributed populations of Arabidopsis thaliana is controlled by a mitochondrial molybdenum transporter (MOT1) (2008), PLoS Genet., 4, e1000004.
[Wiethaus 2009] Wiethaus, J.; Mueller, A.; Neumann, M.; Neumann, S.; Leimkuehler, S.; Narberhaus, F.; Masepohl, B. Specific interactions between four molybdenum-binding proteins contribute to Mo-dependent gene regulation in Rhodobacter capsulatus (2009), J. Bacteriol., 191, 5205-5215.
[Chan 2010] Chan, S.; Giuroiu, I.; Chernishof, I.; Sawaya, M.R.; Chiang, J.; Gunsalus, R.P.; Arbing, M.A.; Perry, L.J. Apo and ligand-bound structures of ModA from the archaeon Methanosarcina acetivorans (2010), Acta Crystallogr. Sect. F, 66, 242-250.
[Aguilar-Barajas 2011] Aguilar-Barajas, E.; Diaz-Perez, C.; Ramirez-Diaz, M.I.; Riveros-Rosas, H.; Cervantes, C. Bacterial transport of sulfate, molybdate, and related oxyanions (2011), Biometals, 24, 687-707.
[Gisin 2010] Gisin, J.; Mueller, A.; Pfaender, Y.; Leimkuehler, S.; Narberhaus, F.; Masepohl, B. A Rhodobacter capsulatus member of a universal permease family imports molybdate and other oxyanions (2010), J. Bacteriol., 192, 5943-5952.
[Tirado-Lee 2011] Tirado-Lee, L.; Lee, A.; Rees, D.C.; Pinkett, H.W. Classification of a Haemophilus influenzae ABC transporter HI1470/71 through its cognate molybdate periplasmic binding protein, MolA (2011), Structure, 19, 1701-1710.
[Rice 2013] Rice, A.J.; Alvarez, F.J.; Schultz, K.M.; Klug, C.S.; Davidson, A.L.; Pinkett, H.W. EPR spectroscopy of MolB2C2-a reveals mechanism of transport for a bacterial type II molybdate importer (2013), J. Biol. Chem., 288, 21228-21235.
[Rice 2014] Rice, A.J.; Harrison, A.; Alvarez, F.J.; Davidson, A.L.; Pinkett, H.W. Small substrate transport and mechanism of a molybdate ATP binding cassette transporter in a lipid environment (2014), J. Biol. Chem., 289, 15005-15013.
[Vigonsky 2013] Vigonsky, E.; Ovcharenko, E.; Lewinson, O. Two molybdate/tungstate ABC transporters that interact very differently with their substrate binding proteins (2013), Proc. Natl. Acad. Sci. USA, 110, 5440-5445.